Organism: Homo sapiens

Complexes listed under this subunit:
1. Collagen type XXVIII trimer: [this subunit] [ComplexPortal; PMID 17876790, 14755292, 21963851, 1916105]

Subunit: COL28A1